Type: complex
Organism: Homo sapiens

Targets:
- [this complex] up-regulates the activity of NfKb-p65/p50 (complex) (indirect). PMID 8777726

Regulator: IL17R complex
Identifier: SIGNOR-C260
Members: IL17RC, IL17RA